MNXR108585: donor:hydrogen-peroxide oxidoreductase

Reaction: p-hydroxyphenyl lignin = (E)-4-coumaroyl alcohol
Not balanced or not checked.
Compounds:
- p-hydroxyphenyl lignin (MNXM12567; chebi:64474)
- (E)-4-coumaroyl alcohol (MNXM1368977; chebi:64555), C9H10O2, charge 0, SMILES OC/C=C/C1=CC=C(O)C=C1
EC numbers: 1.11.1.21 (catalase peroxidase); 1.11.1.7 (peroxidase)

The same reaction in each source database:
- KEGG R04007 (donor:hydrogen-peroxide oxidoreductase): 4-Coumaryl alcohol <=> p-Hydroxyphenyl lignin
- ModelSEED rxn06552 (Donor:hydrogen-peroxide oxidoreductase; R04007): p-Coumaryl alcohol = p-Hydroxyphenyl lignin
